Organism: Escherichia coli K-12 MG1655
Location: Cell inner membrane; Multi-pass membrane protein
General function: Involved in transporter activity
Specific function: May act as a nitrite transporter

Metabolites
Hydrogen ion; Nitrite

Gene Ontology
Component: cell part; membrane
Function: transporter activity
Process: establishment of localization; transport

References
PMID 2543955, PMID 9278503, PMID 15919996, PMID 16738553, PMID 2200672

Protein: Probable nitrite transporter (nirC, b3367, UniProt P0AC26)